# The Gramicidin A (Gramicidin A) Channel Family (TC 1.D.1)

Transporter Classification Database family. Class 1: Channels/Pores; subclass 1.D: Non-Ribosomally Synthesized Channels.

Gramicidin A, a pentadecapeptide antibiotic, is made by Bacillus brevis and forms channels in synthetic and natural bilayers that are selective for monovalent cations such as H, Tl, NH4+ and the alkali metals. X-ray crystal structures, 15N-NMR and CD data revealed alternate structures that Gramicidin can assume. The functional channel in lipid bilayers is probably a transmembrane helical dimer. Two monomeric β-helices meet at their N-termini in the center of the membrane. Transport of ions may occur by single file transfer through the gramicidin channel. Gramicidin also forms double helical structures which consists of two hydrogen bonded β-strands that are rolled up to form double β-helicies which can span the thickness of the bilayer. Only under limited conditions do double helical forms conduct ions. Some aspects of its structure and mechanism are debatable (Andersen et al. 2005; Kelkar and Chattopadhyay 2007), and one report suggests that gramicidin may not form pores (Ashrafuzzaman et al. 2008). Gramicidin A can catalyzed phospholipid flipping from one monolayer to the other (Anglin et al. 2007). Gramicidin can passively translocate across membranes (McKay et al. 2018). An increase in the conductance and lifetime of gramicidin A channels induced by the alkaloids, benzylamines, is related to alteration in the membrane dipole potential not to decrease in membrane stiffness (Efimova et al. 2020). Membrane-mediated lateral interactions regulate the lifetime of gramicidin channels (Kondrashov et al. 2020). A gA surrogate has been made by adding a galactose moiety, which is recognized by the asialoglycoprotein receptor to introduce targeting towards liver cancer cells (Pérez-Pérez et al. 2025). The glycoside-gA conjugate was found to generate a unimolecular transmembrane channel in contrast to the dimer formed by the natural peptide. The channel was able to actuate on the H+, Na+ and K+ intracellular concentration leading to apoptosis. A pillar[5]arene scaffold was decorated with short Arg-containing tripeptides appended on both rims, yielding unimolecular K+ channels with the ability to insert into membranes in response to voltage (Pérez-Pérez et al. 2025). Other modifications have also been made. Coiled-coil peptides self-assemble in hexameric α-helical barrels with the ability to insert into lipid bilayers generating cation-selective channels (Pérez-Pérez et al. 2025).

Gramicidin is not synthesized by a ribosomal-dependent mechanism, and it contains six D amino acids, all leucine and valine residues. The sequence of gramicidin A is: HCO-L-Val1-Gly2-L-Ala3-D-Leu4-L-Ala5-D-Val6-L-Val7-D-Val8-L-Trp9-D-Leu10-L-Trp11-D-Leu12-L-Trp13-D-Leu14-L-Trp15-NHCH2-CH2OH. Because it is not encoded by a gene, gramicidin is not included in the databases, and no accession number is available. In contrast to valinomycin which complexes with K and shuttles across the membrane, in a ''carrier''-like process, gramicidin forms a static channel and serves as the prototype for protein-mediated channel formation across biological membranes. Gramicidin has been shown to block tumor growth and angiogenesis (David et al. 2014). Applications of pore-forming gramicidin include small- and macromolecule-sensing, targeted cancer therapy and drug delivery (Gurnev and Nestorovich 2014). Ten analogues, sharing a similar ion channel function, have different cytotoxic, hemolytic, and antibacterial activities (Takada et al. 2020).

In addition to its role as a K+ channel, gramicidin increases lipid flip-flop (lipid scrambling between the two monolayers of the bilayer) in both symmetric and asymmetric lipid vesicles (Doktorova et al. 2019). A series of glycoside-peptide conjugates were prepared by engineering at the N-terminus of gramicidin A. The conjugate containing a galactose moiety formed a unimolecular transmembrane channel and mediated ion transport to induce apoptosis of cancer cells. It exhibited liver cancer cell-targeting behavior due to galactose-asialoglycoprotein receptor recognition (Haoyang et al. 2021). Small changes to water-channel interactions alter the free energy barrier for ion permeation (Ngo et al. 2021). Gramicidin A accumulates in mitochondria, reduces ATP levels, induces mitophagy, and inhibits cancer cell growth (Xue et al. 2022). Two derivatives, gramicidin-ethylenediamine and gramicidin-histamine exhibit pH-dependent single-channel behaviour over the pH ranges 9-11 and 6.5-8.5, respectively (Kumar and Madhavan 2023).

Gramicidin A (gA) peptide is an important class of natural peptide ion channels, consisting of 15 alternating d- and l-amino acids that fold into a β-helix conformation with an internal pore diameter of ∼0.4 nm. In lipid bilayers, two gA molecules dimerize in a head-to-head orientation to form a transmembrane channel that primarily conducts K+ and Na+ ions. Owing to its simple structure and stable β-helix fold, gA serves as an important model system for understanding and mimicking natural ion channel structures. To mimic native gA structure, Hou et al. designed and synthesized three unimolecular peptides 11a–11c bearing 1–3 NH3+ groups on the N-terminus and 1–3 COO groups on the C-terminus (Fig. 5b) (Yuan et al. 2024). Gramicidin A (gA) peptide is an important class of natural peptide ion channels, consisting of 15 alternating d- and l-amino acids that fold into a β-helix conformation with an internal pore diameter of ∼0.4 nm. In lipid bilayers, two gA molecules dimerize in a head-to-head orientation to form a transmembrane channel that primarily conducts K+ and Na+ ions.53 Owing to its simple structure and stable β-helix fold, gA serves as an important model system for understanding and mimicking natural ion channel structures. To mimic native gA structure, Hou et al. designed and synthesized three unimolecular peptides 11a–11c bearing 1–3 NH3+ groups on the N-terminus and 1–3 COO groups on the C-terminus (Fig. 5b).54 The three molecular channels with negatively charged C-termini preferentially reside on one side of the lipid bilayer to which the channels were added. The conformation of the C-terminal COO groups may favour K+ dehydration. Among the alkali metal ions, channels 11a–11c selectively transported K+ with ion selectivity following the order of K+ > Rb+ > Cs+ > Na+ > Cl, which is different from gA. The PK+/PNa+ of 11a–11c were determined to be 4.5, 4.2 and 4.7, respectively. This is because K+ can insert into the channels more favourably from the C-terminus. With this orientation preference, directional transport of K+ from the C- to N-terminus of the channels occurs. Such directional transport could generate currents across planar lipid bilayers without applied voltage. Moreover, transmembrane potentials were produced by transporting K+ ions even when KCl concentrations were equal inside and outside liposomes. This study provides new insights into the mechanism of directional ion transport by ion channels and the development of novel nanodiodes). The three molecular channels with negatively charged C-termini preferentially reside on one side of the lipid bilayer to which the channels were added. The conformation of the C-terminal COO groups may favour K+ dehydration. Among the alkali metal ions, channels 11a–11c selectively transported K+ with ion selectivity following the order of K+ > Rb+ > Cs+ > Na+ > Cl, which is different from gA. The PK+/PNa+ of 11a–11c were determined to be 4.5, 4.2 and 4.7, respectively. This is because K+ can insert into the channels more favourably from the C-terminus. With this orientation preference, directional transport of K+ from the C- to N-terminus of the channels occurs. Such directional transport could generate currents across planar lipid bilayers without applied voltage. Moreover, transmembrane potentials were produced by transporting K+ ions even when KCl concentrations were equal inside and outside liposomes. This study provides new insights into the mechanism of directional ion transport by ion channels and the development of novel nanodiodes.

The generalized reaction catalyzed by gramicidin is:

Monovalent cation (in) Monovalent cation (out).